MNXR178806: TRANS-RXNAVI-26433.ce.brachyexp.LINEAR-ALPHA-GLUCAN_LINEAR-ALPHA-GLUCAN

Reaction: linear alpha-glucan [side 1] = linear alpha-glucan [side 2]
Mass and charge balanced. Transport between compartments.
Compounds:
- linear alpha-glucan (MNXM527961; seedM:cpd29323)

The same reaction in each source database:
- ModelSEED rxn29480 (TRANS-RXNAVI-26433.ce.brachyexp.LINEAR-ALPHA-GLUCAN_LINEAR-ALPHA-GLUCAN): linear alpha-glucan [outside] = linear alpha-glucan [inside]
